MNXR151453: L-fucose:proton symport

Reaction: PMF [side 1] + aldehydo-L-fucose [side 1] = PMF [side 2] + aldehydo-L-fucose [side 2]
Mass and charge balanced. Transport between compartments.
Compounds:
- PMF (MNXM01; mnx:PMF), H, charge 1, SMILES [H+]
- aldehydo-L-fucose (MNXM1107989; chebi:48204), C6H12O5, charge 0, SMILES C[C@H](O)[C@@H](O)[C@@H](O)[C@H](O)C=O

The same reaction in each source database:
- MetaCyc TRANS-RXN-20 (L-fucose:proton symport): L-fucose [outside] + H+ [outside] => L-fucose [inside] + H+ [inside]
- ModelSEED rxn48214 (L-fucose:proton symport): H+ [outside] + L-fucoses [outside] = H+ [inside] + L-fucoses [inside]
